1-hexadecanoyl-2-(5-oxopentanoyl)-sn-glycero-3-phosphocholine + H2O = 2-(5-oxopentanoyl)-sn-glycero-3-phosphocholine + hexadecanoate + H(+)
Rhea reaction RHEA:62484

Left side:
- 1-hexadecanoyl-2-(5-oxopentanoyl)-sn-glycero-3-phosphocholine [1-O-palmitoyl-2-O-(5-oxovaleryl)-sn-glycero-3-phosphocholine]: CHEBI:77890; formula C29H56NO9P, charge 0; SMILES CCCCCCCCCCCCCCCC(=O)OC[C@H](COP(=O)([O-])OCC[N+](C)(C)C)OC(=O)CCCC=O
- H2O [water]: CHEBI:15377; formula H2O, charge 0; SMILES O
Right side:
- 2-(5-oxopentanoyl)-sn-glycero-3-phosphocholine [2-(5-oxovaleroyl)-sn-glycero-3-phosphocholine]: CHEBI:145782; formula C13H26NO8P, charge 0; SMILES C[N+](C)(C)CCOP(=O)([O-])OC[C@@H](CO)OC(=O)CCCC=O
- hexadecanoate: CHEBI:7896; formula C16H31O2, charge -1; SMILES CCCCCCCCCCCCCCCC(=O)[O-]
- H(+) [hydron]: CHEBI:15378; formula H, charge 1; SMILES [H+]
Reaction SMILES (left to right): [H]C(=O)CCCC(=O)O[C@H](COC(=O)CCCCCCCCCCCCCCC)COP(=O)([O-])OCC[N+](C)(C)C.[H]O[H]>>C[N+](C)(C)CCOP(=O)([O-])OC[C@@H](CO)OC(=O)CCCC=O.CCCCCCCCCCCCCCCC(=O)[O-].[H+]
Status: approved, chemically balanced.
Gene Ontology function: GO:0008970 glycerophospholipid phospholipase A1 activity
Specific form of: a 1,2-diacyl-sn-glycero-3-phosphocholine + H2O = a 2-acyl-sn-glycero-3-phosphocholine + a fatty acid + H(+) (RHEA:18689)

Enzymes curated in Swiss-Prot (5 proteins, 5 organisms):
- Mus musculus (Mouse): Pla2g15, Lysosomal phospholipase A and acyltransferase (Q8VEB4; physiological direction left-to-right; experimental; PMID:27993948)
- Bos taurus (Bovine): PLA2G15, Lysosomal phospholipase A and acyltransferase (Q8WMP9; physiological direction left-to-right; by similarity)
- Canis lupus familiaris (Dog) (Canis familiaris): PLA2G15, Lysosomal phospholipase A and acyltransferase (Q6XPZ3; physiological direction left-to-right; by similarity)
- Homo sapiens (Human): PLA2G15, Lysosomal phospholipase A and acyltransferase (Q8NCC3; physiological direction left-to-right; by similarity)
- Rattus norvegicus (Rat): Pla2g15, Lysosomal phospholipase A and acyltransferase (Q675A5; physiological direction left-to-right; by similarity)

Literature: PMID:27993948
